Oxazines
Danio rerio, Comparative Toxicogenomics Database, MeSH D010078

Interactions in context:
- CYP1A protein affects the metabolism of Oxazines analog (PMID 20599672)
- CYP1B1 protein affects the metabolism of Oxazines analog (PMID 20599672)
- CYP1C1 protein affects the metabolism of Oxazines analog (PMID 20599672)
- CYP1C2 protein affects the metabolism of Oxazines analog (PMID 20599672)
- CYP1D1 protein affects the metabolism of Oxazines analog (PMID 20599672)
